Reaction: H+ + NADPH + O2 + Dodecanoate <-> H2O + NADP+ + 12-Hydroxylaurate (SABIO-RK)

Homo sapiens: long-chain fatty acid omega-monooxygenase (EC 1.14.14.80).
  NADPH + O2 + H+ + Dodecanoate => 12-Hydroxylaurate + NADP+ + H2O; rate law Michaelis-Menten; recombinant; pH 7.4, 37 °C; Km(Dodecanoate) 5.67e-05 M, Vmax 0.2533 mol s^-1 mol^-1, concentration(Dodecanoate) 2.5e-05 to 0.0003 M, concentration(NADPH) 0.0003 M
Homo sapiens: long-chain fatty acid omega-monooxygenase (EC 1.14.14.80), CYP4V2 (Q6ZWL3). Source: Expression and characterization of CYP4V2 as a fatty acid omega-hydroxylase (PMID 19661213).
  NADPH + O2 + H+ + Dodecanoate => NADP+ + 12-Hydroxylaurate + H2O
  Dodecanoate + H+ + O2 + NADPH => 12-Hydroxylaurate + H2O + NADP+; inhibited by N-Hydroxy-N'-(4-butyl-2-methylphenyl)formamidine